Organism: Wolbachia pipientis subsp. Culex pipiens (strain wPip)

Member: Triosephosphate isomerase, gene tpiA (WP0532), UniProt B3CPY7, EC 5.3.1.1
  D-glyceraldehyde 3-phosphate = dihydroxyacetone phosphate [RHEA:18585]
  Location: Cytoplasm
  Evidence for the pathway: by sequence model

Pathway: gluconeogenesis (carbohydrate biosynthesis) in Wolbachia pipientis subsp. Culex pipiens (strain wPip).
